Gene cluster studied by experiment.
Organism: Bacteroides cellulosilyticus
Genome: CP012801.1, 3345126-3361118
Loci: BcellWH2_02691-BcellWH2_02699
Evidence: RNA-Seq
PMID: 23976882

Genes in order:

BcellWH2_02691 (rbsK_2), 1-909 (+): signal transduction protein, PfkB
BcellWH2_02692, 934-1938 (+)
BcellWH2_02693, 2057-3517 (+)
BcellWH2_02694, 3536-4762 (+)
BcellWH2_02695, 4812-8075 (+): transporter, TC 1.B.14.6.1
BcellWH2_02696, 8124-10130 (+)
BcellWH2_02697, 10184-11806 (+)
BcellWH2_02698 (lacZ_14), 11811-14915 (+): CAZyme, GH2
BcellWH2_02699, 14935-15993 (+)

The entry described above is ribose degradation locus of Bacteroides cellulosilyticus (PUL0544).